Pathway figure: Biosynthesis pathway of GD2 (5)
Paper: Correlation of GD2 Biosynthesis Enzymes With Cancer Stem Cell Markers in Human Breast Cancer. NIAMH S. O’NEILL, et al. Cancer Genomics Proteomics. 2025;22(2). PMC11880921, F1
Automatic matches of the figure's words to Homo sapiens gene names (unchecked): UGCG, GAL, B4GALT5, ST8SIA1, ST8SIA3, B4GALNT1, B3GALT4

Caption: Biosynthesis pathway of GD2 (5). A: Intracellular trafficking of GD2 and related glycosphingolipids. B: Molecular structure of GD2. C: Biosynthetic pathway of GD2 and related gangliosides
